Organism: Shewanella halifaxensis HAW-EB4
Source: RegPrecise 3
Regulator type: Transcription factor
Regulation mode: repressor
Size: 5 genes in 2 operons
Method: comparative genomics reconstruction; positions are relative to the first gene's start codon

Regulated operons:
Operon bioA
  Site: CTGTCAATG-(15)-GGTTTACTA at -44 (score 7.3)
  bioA (Shal_2478): Adenosylmethionine-8-amino-7-oxononanoate aminotransferase (EC 2.6.1.62)
Operon bioB-bioF-bioC-bioD
  Site: TAGTAAACC-(15)-CATTGACAG at -236 (score 7.3)
  bioB (Shal_2477): Biotin synthase (EC 2.8.1.6)
  bioF (Shal_2476): 8-amino-7-oxononanoate synthase (EC 2.3.1.47)
  bioC (Shal_2475): Biotin synthesis protein bioC
  bioD (Shal_2474): Dethiobiotin synthetase (EC 6.3.3.3)

Regulon: BirA regulon
Biological process: Biotin biosynthesis
Effector: Biotin
Regulator family: BirA
Regulator locus tag: Shal_4150
Regulog: BirA - Shewanellaceae
